Category: platelet activating factor
Organism: Homo sapiens
Source: HGNC, functional category of intercellular communication
Parent category: receptor

Members (1):
1. PTAFR